Organism: Plasmodium falciparum 3D7
Source: Malaria Parasite Metabolic Pathways (MPMP)

Proteins in the map:
- Alanyl aminopeptidase (EC 3.4.11.2): PF3D7_1311800 (M1-family alanyl aminopeptidase)
- amino acid transporter aat1: PF3D7_0629500
- Aminoacylproline aminopeptidase (EC 3.4.11.9): PF3D7_1454400 (aminopeptidase P)
- aminopeptidase P (EC 3.4.11.9): PF3D7_1454400
- Aspartyl aminopeptidase (EC 3.4.11.21): PF3D7_0932300 (M18 aspartyl aminopeptidase)
- Dipeptidyl aminopeptidase 1 (EC 3.4.14.1): PF3D7_1116700 (dipeptidyl aminopeptidase 1 cathepsin C, homolog); PF3D7_1247800 (dipeptidyl aminopeptidase 2)
- Falcilysin (EC 3.4.24.-): PF3D7_1360800 (falcilysin)
- falcipain 2' cysteine proteinase falcipain 2b (EC 3.4.22.-): PF3D7_1115300
- Falcipain 2, 3 (EC 3.4.22.-): PF3D7_1115400 (cysteine proteinase falcipain 3); PF3D7_1115700 (cysteine proteinase falcipain 2a falcipain 2)
- FCP: PF3D7_1460100 (FYVE and coiled-coil domain-containing protein)
- Heme detoxification protein: PF3D7_1446800 (heme detoxification protein)
- Histo-aspartic protease (EC 3.4.22.-): PF3D7_1115300 (falcipain 2' cysteine proteinase falcipain 2b)
- HRPII: PF3D7_0831800 (histidine-rich protein II)
- HRPIII: PF3D7_1372200 (histidine-rich protein III)
- Leucyl aminopeptidase (EC 3.4.11.1): PF3D7_1446200 (M17 leucyl aminopeptidase)
- Methionyl aminopeptidase (EC 3.4.11.18): PF3D7_0527300 (methionine aminopeptidase 1a, putative); PF3D7_0804400 (methionine aminopeptidase 1c, putative); PF3D7_1015300 (methionine aminopeptidase 1b, putative); PF3D7_1434600 (methionine aminopeptidase 2)
- Plasmepsin I (EC 3.4.23.38): PF3D7_1407900 (plasmepsin I)
- Plasmepsin II (EC 3.4.23.39): PF3D7_1408000 (plasmepsin II)
- Plasmepsin IV (EC 3.4.23.-): PF3D7_1407800 (plasmepsin IV)
- proline aminopeptidase (EC 3.4.11.5): PF3D7_1401300
- subtilisin (EC 3.4.21.62): PF3D7_0507200 (subtilisin-like protease 3)
- Subtilisin (EC 3.4.21.62): PF3D7_0507500 (subtilisin-like protease 1); PF3D7_1136900 (subtilisin-like protease 2)
- VPS45: PF3D7_0216400 (vacuolar protein sorting-associated protein 45, putative)

This is the pathway Hemoglobin digestion

Category: Physiology > Hemoglobin digestion in the food vacuole
